MNXR112767: epsilon-rhodomycin-T acylhydrolase

Reaction: epsilon-Rhodomycin T (MNXM11498) + H2O (WATER) = methanol (MNXM729799) + 15-Demethoxy-epsilon-rhodomycin (MNXM9703)
Mass and charge balanced.
Compounds:
- epsilon-Rhodomycin T (MNXM11498; chebi:81877), C30H35NO11, charge 0, SMILES CC[C@@]1(O)C[C@H](O[C@H]2C[C@H](N(C)C)[C@H](O)[C@H](C)O2)C2=C(O)C3=C(C(=O)C4=CC=CC(O)=C4C3=O)C(O)=C2[C@H]1C(=O)OC
- H2O (WATER; mnx:WATER), H2O, charge 0, SMILES [H]O[H]
- methanol (MNXM729799; chebi:17790), CH4O, charge 0, SMILES [H]OC([H])([H])[H]
- 15-Demethoxy-epsilon-rhodomycin (MNXM9703; chebi:81878), C29H33NO11, charge 0, SMILES CC[C@@]1(O)C[C@H](O[C@H]2C[C@H](N(C)C)[C@H](O)[C@H](C)O2)C2=C(O)C3=C(C(=O)C4=CC=CC(O)=C4C3=O)C(O)=C2[C@H]1C(=O)O
EC numbers: 3.1.1.95 (aclacinomycin methylesterase)

The same reaction in each source database:
- KEGG R09337 (epsilon-rhodomycin-T acylhydrolase): epsilon-Rhodomycin T + H2O <=> 15-Demethoxy-epsilon-rhodomycin + Methanol
- ModelSEED rxn16178 (epsilon-rhodomycin-T acylhydrolase; R09337): H2O + epsilon-Rhodomycin T = H+ + Methanol + 15-Demethoxy-epsilon-rhodomycin
